Pathway figure: TRPV4 in mechanosensitivity in the distal nephron cells
Paper: Novel insights into TRPV4 function in the kidney. Oleh Pochynyuk, et al. Pflugers Arch. ;465(2):177-186. PMC3562383, F1
Automatic matches of the figure's words to Homo sapiens gene names (unchecked): PRKCB, GJB6, PRKCD, PRKCA, PRKCG, PRKD3, PRKCZ, PACSIN3, PRKCQ, PRKCH, PRKCI, TRPV4, PKD2, PRKCE

Caption: Proposed scheme, illustrating the involvement of TRPV4 in mechanosensitivity in the distal nephron cells. PLA2 – phospholipase A2, AA – arachidonic acid, CYP450 – cytochrome P450 epoxygenase, EETs – epoxyeicosatrienoic acids, – proline rich domain, PC-1 – polycystin-1, PKC – protein kinase C, PLC- phospholipase C, P2Y2R – P2Y2 receptor, Cx30 – connexin 30 hemichannel. In the kidney TRPV4 forms a heteromeric channel with polycystin-2 (TRPP2), which is a part of a larger mechanosensitive complex also involving of PC-1. Mechanical stress stimulates PLA2 – CYP450 pathway, which metabolizes AA to EETs. EETs activate TRPV4 channel to elicit Ca2+ influx in response to hypotonicity or elevated flow. This activation can be prevented by interaction of TRPV4 N-terminal proline rich domain with PACSIN 3 protein. On the other hand, mechanical stimuli induce ATP release from distal nephron cells through Cx30 hemichannels. Locally released ATP binds to purinergic P2Y2 receptors on the apical membrane of renal epithelium. This leads to Gq/11 dependent activation of PLC and, likely, PKC and further augmenting TRPV4 activity.
